Reaction: H2O + O2 + 2-Hydroxybenzyladenine <-> H2O + Adenine + Salicylaldehyde (SABIO-RK)

Zea mays: cytokinin dehydrogenase (EC 1.5.99.12), CKX1 (Q9T0N8). Source: Catalytic reaction of cytokinin dehydrogenase: preference fro quinones as electron acceptors (PMID 14965342).
  H2O + 2-Hydroxybenzyladenine + O2 => Salicylaldehyde + Adenine + H2O; rate law Ternary Complex Mechanism; recombinant; pH 6.5, 37 °C; concentration(2-Hydroxybenzyladenine) 0.00015 M, concentration(unknown compound) 4.5e-09 to 7.3e-07 M, kcat 0.1 s^-1